MNXR95983: R group artificial flux

Reaction: 4 (5Z,8Z,11Z,14Z)-eicosatetraenoyl-CoA (MNXM1104493) [side 1] + 8 FADH2 (MNXM1105762) [side 2] + 8 NADPH (MNXM738702) [side 2] = 8 FAD (MNXM1364149) [side 2] + 5 R group 2 Coenzyme A homo sapiens (MNXM2278) [side 1] + 8 NADP(+) (MNXM5) [side 2]
Not balanced or not checked. Transport between compartments.
Compounds:
- (5Z,8Z,11Z,14Z)-eicosatetraenoyl-CoA (MNXM1104493; chebi:57368), C41H62N7O17P3S, charge -4, SMILES CCCCC/C=C\C/C=C\C/C=C\C/C=C\CCCC(=O)SCCNC(=O)CCNC(=O)[C@H](O)C(C)(C)COP(=O)([O-])OP(=O)([O-])OC[C@H]1O[C@@H](N2C=NC3=C2N=CN=C3N)[C@H](O)[C@@H]1OP(=O)([O-])[O-]
- FADH2 (MNXM1105762; chebi:58307), C27H33N9O15P2, charge -2, SMILES CC1=CC2=C(C=C1C)N(C[C@H](O)[C@H](O)[C@H](O)COP(=O)([O-])OP(=O)([O-])OC[C@H]1O[C@@H](N3C=NC4=C3N=CN=C4N)[C@H](O)[C@@H]1O)C1=C(N2)C(=O)NC(=O)N1
- NADPH (MNXM738702; chebi:57783), C21H26N7O17P3, charge -4, SMILES NC(=O)C1=CN([C@@H]2O[C@H](COP(=O)([O-])OP(=O)([O-])OC[C@H]3O[C@@H](N4C=NC5=C4N=CN=C5N)[C@H](OP(=O)([O-])[O-])[C@@H]3O)[C@@H](O)[C@H]2O)C=CC1
- FAD (MNXM1364149; chebi:57692), C27H33N9O15P2, charge 0, SMILES CC1=CC2=C(C=C1C)N(C[C@H](O)[C@H](O)[C@H](O)COP(=O)(O)OP(=O)(O)OC[C@H]1O[C@@H](N3C=NC4=C3N=CN=C4N)[C@H](O)[C@@H]1O)C1=NC(=O)NC(=O)C1=N2
- R group 2 Coenzyme A homo sapiens (MNXM2278; biggM:R2coa_hs), C22H31N7O17P3S*, charge -4, SMILES [*]C(=O)SCCNC(=O)CCNC(=O)[C@H](O)C(C)(C)COP(=O)([O-])OP(=O)([O-])OC[C@H]1O[C@@H](N2C=NC3=C2N=CN=C3N)[C@H](O)[C@@H]1OP(=O)([O-])[O-]
- NADP(+) (MNXM5; chebi:58349), C21H25N7O17P3, charge -3, SMILES NC(=O)C1=CC=C[N+]([C@@H]2O[C@H](COP(=O)([O-])OP(=O)([O-])OC[C@H]3O[C@@H](N4C=NC5=C4N=CN=C5N)[C@H](OP(=O)([O-])[O-])[C@@H]3O)[C@@H](O)[C@H]2O)=C1

The same reaction in each source database:
- BiGG ARTFR206 (R group artificial flux): 2 Flavin adenine dinucleotide oxidized [mitochondrion] + 2 Nicotinamide adenine dinucleotide phosphate [mitochondrion] + 1.25 R group 2 Coenzyme A homo sapiens [cytosol] = 2 Flavin adenine dinucleotide reduced [mitochondrion] + 2 H+ [mitochondrion] + 2 Nicotinamide adenine dinucleotide phosphate - reduced [mitochondrion] + C20:4-CoA [cytosol]
